Tetrahydrofolate interconversion in Persephonella marina (strain DSM 14350 / EX-H1)

Class: One-carbon metabolism

Member: Serine hydroxymethyltransferase, gene glyA (PERMA_1104), UniProt C0QQE4, EC 2.1.2.1
  (6R)-5,10-methylene-5,6,7,8-tetrahydrofolate + glycine + H2O = (6S)-5,6,7,8-tetrahydrofolate + L-serine [RHEA:15481]
  Cofactors: pyridoxal 5'-phosphate
  Location: Cytoplasm
  Function: Catalyzes the reversible interconversion of serine and glycine with tetrahydrofolate (THF) serving as the one-carbon carrier. This reaction serves as the major source of one-carbon groups required for the biosynthesis of purines, thymidylate, methionine, and other important biomolecules. Also exhibits THF-independent aldolase activity toward beta-hydroxyamino acids, producing glycine and aldehydes, via a retro-aldol mechanism.
  Evidence for the pathway: by sequence model
